MtaR regulon
Streptococcus gallolyticus UCN34, RegPrecise 3

Biological process: Methionine metabolism
Effector: Homocysteine
Regulator family: LysR
Regulator locus tag: GALLO_0943
Regulog: MtaR - Streptococcaceae
Regulator type: Transcription factor
Regulation mode: repressor
Size: 14 genes in 7 operons
Method: comparative genomics reconstruction; positions are relative to the first gene's start codon

Regulated operons:
- mmuP-mmuM. Site: TATAGTTTTTAACTAAT at -94 (score 5). Genes: mmuP (GALLO_1253): Predicted S-methylmethionine permease; mmuM (GALLO_1252): Homocysteine S-methyltransferase (EC 2.1.1.10).
- metQ-hmrB-metN-metP. Site: TATAGTTTTAAACTATA at -102 (score 6.5). Genes: metQ (GALLO_1844): Methionine ABC transporter, substrate-binding protein; hmrB (GALLO_1843): N-acyl-L-amino acid amidohydrolase (EC 3.5.1.14); metN (GALLO_1842): Methionine ABC transporter, ATP-binding protein; metP (GALLO_1841): Methionine ABC transporter, permease protein.
- metE2. Site: TATAGTTTGTAACTATA at -98 (score 5.9). Genes: metE2 (GALLO_0804): Methionine synthase II, vitamin-B12 independent (EC 2.1.1.14).
- metA. Sites: TATAGCTAAAAACTATA at -105 (score 5.9); TATAATTGAAAACTATA at -71 (score 5.4). Genes: metA (GALLO_0824): Homoserine O-succinyltransferase (EC 2.3.1.46).
- metB-csd. Site: TATAGTTTTTACTTATA at -140 (score 5.2). Genes: metB (GALLO_1768): Cystathionine gamma-synthase (EC 2.5.1.48); csd (GALLO_1767): Cysteine desulfurase (EC 2.8.1.7).
- metY-COG1878. Site: TATAGTTTAAAACTATA at -105 (score 6.5). Genes: metY (GALLO_1177): O-acetylhomoserine sulfhydrylase (EC 2.5.1.49); COG1878 (GALLO_1176): Metal-dependent hydrolase (EC 3.-.-.-).
- metE-metH. Sites: TATAGTTAAAAACTATA at -170 (score 6.3); TATAGCTAAAAACTATA at -139 (score 5.9); TATAGTTTAAAACTAAT at -36 (score 5.2). Genes: metE (GALLO_1316): 5-methyltetrahydropteroyltriglutamate--homocysteine methyltransferase (EC 2.1.1.14); metH (GALLO_1315): 5,10-methylenetetrahydrofolate reductase (EC 1.5.1.20) / Homolog of homocysteine-binding domain.
